Curated chemical-gene interactions, Comparative Toxicogenomics Database
Organism: Mus musculus

The compound results in increased expression of mRNA:
- Atf3, Btg1, Cat, Ccl2, Cxcl5, Ddit3, Foxo3, Gpx1, Hspa5, Lst1, Mmp7, Prnp, Ptx3, Sesn2, Slc7a11, Stc2 (PMID 33533595)

The compound results in decreased expression of mRNA:
- Bcl6, Gadd45b, Itpr1, Junb, Mc4r, Plcg2, Ptgs2, Pthlh, Thbs4 (PMID 33533595)

The compound results in decreased expression of protein:
- Bcl2, Esr1, Fshr, Lhcgr (PMID 33533595)

The compound results in increased expression of protein:
- Bax, Ddit3, Hspa5 (PMID 33533595)

The compound results in increased cleavage of protein:
- Casp3 (PMID 33533595)

The compound metabolite results in decreased activity of protein:
- Nos2 (PMID 29197058)

Interactions in context:
- [the compound metabolite results in decreased activity of NOS2 protein] which results in increased chemical synthesis of Formaldehyde (PMID 29197058)

Effects on cell and tissue processes:
- the compound results in increased apoptotic process (PMID 29197058)
- the compound results in increased apoptotic process, in Oocytes (PMID 33533595)
- the compound results in increased apoptotic process, in Granulosa Cells (PMID 33533595)
- the compound results in decreased blastocyst development, in Cleavage Stage, Ovum (PMID 29061322)
- the compound results in increased cell death, in Blastocyst (PMID 29061322)
- the compound results in increased cellular response to DNA damage stimulus, in Oocytes (PMID 33533595)
- the compound results in decreased cholesterol biosynthetic process, in Serum (PMID 29197058)
- the compound results in decreased cytogamy, in Oviducts (PMID 33533595)
- the compound results in decreased embryonic cleavage, in Cleavage Stage, Ovum (PMID 29061322)
- the compound results in increased leukocyte migration involved in inflammatory response (PMID 29197058)
- the compound results in increased mitochondrial depolarization, in Oocytes, Mitochondria (PMID 33533595)
- the compound results in decreased mitochondrion distribution, in Oocytes, Cytoplasm, Mitochondria (PMID 33533595)
- the compound results in decreased mitochondrion organization, in Oocytes, Mitochondria (PMID 33533595)
- the compound results in decreased mitochondrion organization, in Granulosa Cells, Mitochondria (PMID 33533595)
- the compound results in decreased oocyte maturation, in Oocytes (PMID 33533595)
- the compound results in increased ovarian follicle atresia, in Ovarian Follicle (PMID 33533595)
- the compound affects reactive oxygen species metabolic process, in Oocytes (PMID 33533595)
- [the compound affects reactive oxygen species metabolic process] which results in increased abundance of Reactive Oxygen Species, in Oocytes (PMID 33533595)
- the compound results in increased transaminase activity, in Liver (PMID 29197058)

Compound: Thiamethoxam (MeSH D000077922)
